Curated chemical-gene interactions, Comparative Toxicogenomics Database
Organism: Cavia porcellus

The compound results in decreased activity of protein:
- ACHE (PMID 17158603)

The compound results in increased secretion of protein:
- ACHE (PMID 17158603)

Interactions in context:
- Albuterol promotes the reaction [the compound results in increased secretion of ACHE protein] (PMID 17158603)
- the compound inhibits the reaction [Soman results in decreased activity of ACHE protein] (PMID 21414391)

Compound: Physostigmine (MeSH D010830)
